Amygdalin
Mus musculus, Comparative Toxicogenomics Database, MeSH D000678

Interactions in context:
- Amygdalin inhibits the reaction [TGFB1 protein results in increased expression of ACTA2 mRNA] (PMID 36457260)
- Amygdalin inhibits the reaction [TGFB1 protein results in increased expression of ACTA2 protein] (PMID 36457260)
- Amygdalin inhibits the reaction [TGFB1 protein results in increased expression of FN1 mRNA] (PMID 36457260)
- Amygdalin inhibits the reaction [TGFB1 protein results in increased expression of FN1 protein] (PMID 36457260)
- Amygdalin inhibits the reaction [Ovalbumin results in increased expression of HPSE protein] (PMID 36457260)
- Amygdalin inhibits the reaction [TGFB1 protein results in increased expression of HPSE protein] (PMID 36457260)
- Amygdalin inhibits the reaction [Ovalbumin results in increased secretion of TGFB1 protein] (PMID 36457260)
- Amygdalin inhibits the reaction [TGFB1 protein results in increased expression of VIM mRNA] (PMID 36457260)
- Amygdalin inhibits the reaction [TGFB1 protein results in increased expression of VIM protein] (PMID 36457260)
- Amygdalin inhibits the reaction [TGFB1 protein results in increased secretion of TGFB1 protein] (PMID 36457260)
